EC 1.11.1.11: L-ascorbate peroxidase (BRENDA) (part 2 of 11)
Reaction: 2 L-ascorbate +

Protein (continued):
- Q9SXL5; Chlamydomonas sp. W80 [Ishikawa 2008]
- Q9SXL5 (W80 strain); Chlamydomonas sp. [Takeda 2000]
- Q9TNL9; Nicotiana tabacum [Kitajima 2007, Kitajima 2008b]
- Q9TNL9 (recombinant enzyme); Nicotiana tabacum [Kitajima 2008a]
- W6JMV3; Pyrus pyrifolia [Takemura 2015]

Reaction and mechanism:
- 2 L-ascorbate + H2O2 + 2 H+ = 2 monodehydroascorbate + 2 H2O (mechanism); Pisum sativum, Glycine max [Metcalfe 2004, Sharp 2003]
- 2 L-ascorbate + H2O2 + 2 H+ = 2 monodehydroascorbate + 2 H2O (mechanism for electron transfer); Glycine max [Sharp 2003]
- 2 L-ascorbate + H2O2 + 2 H+ = 2 monodehydroascorbate + 2 H2O (mechanism involves accumulation of a transient enzyme intermediate); Pisum sativum [Lad 2002]
- 2 L-ascorbate + H2O2 + 2 H+ = 2 monodehydroascorbate + 2 H2O (mechanism, structural hints to instability during catalysis); Nicotiana tabacum [Wada 2003]

Natural substrates and products:
- APXs in rice plant are able to interact with dehydroascorbate reductase 2 (EC 1.8.5.1). Enzyme interaction analysis, overview; Oryza sativa Japonica Group [Wu 2019]
- AtAPX1 exhibits both peroxidase and chaperone activities; Arabidopsis thaliana, Arabidopsis thaliana Col-0 [Kaur 2021]
- GhAPX1 is involved in hydrogen peroxide homeostasis during cotton fibre development; Gossypium hirsutum [Li 2007]
- can cooperate with monodehydroascorbate reductase in glyoxysomal membrane to oxidize NADH, regenerate ascorbate, detoxify H2O2; Ricinus communis [Karyotou 2005]
- enzyme interaction analysis, overview; Chlamydomonas reinhardtii, Populus trichocarpa, Arabidopsis thaliana, Physcomitrium patens [Wu 2019]
- essential for photosynthesis; Triticum aestivum [Danna 2003]
- 2 L-ascorbate + H2O2 + 2 H+ -> L-ascorbate + L-dehydroascorbate + 2 H2O; Musa acuminata, Oryza sativa, Apium graveolens, Dicranum scoparium, Cucumis metulifer, Gossypium hirsutum, Arabidopsis thaliana, Arabidopsis thaliana Col-0, Cyanidioschyzon merolae, Musa x paradisiaca, Populus tomentosa, Pisum sativum, Rhus chinensis, Leptomonas seymouri, Euglena gracilis, Blastochritidia sp. P57, Crithidia thermophila, Novymonas esmeraldas, Rhynchopus humris, Camellia sinensis, Oryza sativa Japonica Group, Chlamydomonas reinhardtii, Populus trichocarpa, Physcomitrium patens [Xiao 2021, Hartmann 2019, Liu 2019, Onele 2021, Denli 2020, Guo 2020, Kaur 2021, Hitomi 2020, Yadav 2019, Li 2021, Turner 2018, Ma 2019, Skodova-Sverakova 2020, Kameoka 2021, Chen 2021, Li 2020, Ma 2021, Wu 2019, Kuo 2020]
- L-ascorbate + H2O2 -> dehydroascorbate + 2 H2O; Pisum sativum, Brassica rapa, Riccia fluitans [Dalton 1987, Ishikawa 1996, Burritt 2008]
- L-ascorbate + H2O2 -> dehydroascorbate + 2 H2O (physiological role of the enzyme: removal of H2O2, prevention of H2O2 accumulation); Pisum sativum, Euglena gracilis, Glycine max [Gerbling 1984, Shigeoka 1980a, Shigeoka 1980b, Dalton 1996]
- L-ascorbate + H2O2 -> dehydroascorbate + 2 H2O (role of the mitochondrial enzyme in the scanvenging of toxic oxygen species inside potato tuber mitochondria); Solanum tuberosum [De Leonardis 2000]
- L-ascorbate + H2O2 -> dehydroascorbate + 2 H2O (the enzyme appears to be the sole agent destroying H2O2); Euglena gracilis [Shigeoka 1980a]
- L-ascorbate + H2O2 -> dehydroascorbate + 2 H2O (the enzyme is responsible for most H2O2 removal outside of peroxisomes in root nodules); Glycine max [Dalton 1987]
- L-ascorbate + H2O2 -> dehydroascorbate + 2 H2O (the enzyme may be important in removing H2O2 and lipid peroxides in insects); Helicoverpa zea [Mathews 1997]
- L-ascorbate + H2O2 -> dehydroascorbate + 2 H2O (the enzyme works for protection of cell membrane, by reducing the peroxide compounds generated endogenously from unsaturated fatty acids); Euglena gracilis [Shigeoka 1980b]
- L-ascorbate + H2O2 -> dehydroascorbate + H2O; Saccharomyces cerevisiae, Stylosanthes guianensis, Hordeum vulgare, Leishmania major, Leishmania major 5ASKH, Arabidopsis thaliana, Cenchrus americanus, Solanum pennellii, Solanum lycopersicum, Embryophyta, Populus tomentosa, Cyanidioschyzon merolae, Gossypium hirsutum, Oryza sativa, Brassica napus [Meharenna 2008, Zhou 2009, Xu 2008, Dolai 2009, Dolai 2008, Koussevitzky 2008, Reddy 2009, Najami 2008, Kitajima 2008c, Li 2009, Hirooka 2009, Qin 2008, Hong 2008, Liu 2010]

Substrates and products:
- APX enzymatic activity is measured by the decrease in absorbance at 290 nm due to the oxidation of ascorbate. The AtAPX1 protein shows a high chaperone activity as incubation of MDH with increasing amounts of AtAPX1 results in a concomitant decrease in the aggregation of MDH at 43°C. The aggregation of MDH is effectively suppressed at a subunit molar ratio of MDH to AtAPX1 of 1:2; Arabidopsis thaliana, Arabidopsis thaliana Col-0 [Kaur 2021]
- cytosolic and chloroplastic ascorbate peroxidase shows no activity with tert-butyl hydroperoxide and cumene hydroperoxide, pyrocatechol, hydroxyurea, GSH, cytochrome c, NADH, and NADPH. Chlorplastic ascorbate peroxidase displays no activity with pyrogallol, guaiacol, pyrocatechol, and 2,2'-azinobis-(3-ethylbenzothiazoline-6-sulfonic acid); Pallavicinia lyellii [Sajitha Rajan 2010]
- determination of H2O2 by recording the absorbance at 390 nm; Oryza sativa Japonica Group [Ma 2021]
- experimental and modelled enantiomeric ratios R: S for oxidation of thioethers by recombinant enzyme and mutant Trp-41-Ala; Pisum sativum [Lloyd Raven 2001]
- guaiacol and pyrogallol are substrates, but the enzyme is inactivated by the oxidized guaiacol and pyrogallol products; Panicum virgatum [Kovacs 2013]
- interaction analysis of enzyme MaAPX1 with enzyme MaMsrB2, overview. The repair of oxidized MaAPX1 is conducted by incubating oxidized proteins (0.002 mM each) and 10 mM DTT at 37°C for 3 h; Musa acuminata [Xiao 2021]
- native and recombinant enzyme, no activity with: glutathione, NADPH and cytochrome c; Chlamydomonas sp. [Takeda 2000]
- no activity with NADH; Zea mays [Koshiba 1993]
- no activity with guaiacol; Helicoverpa zea [Mathews 1997]
- no activity with guaiacol and NADPH; Euglena gracilis [Ishikawa 2010]
- no activity with: NAD(P)H, reduced glutathione or urate; Glycine max [Dalton 1987]
- no activity with: NADH, NADPH, cytochrome c, glutathione and palmitic acid as the natural electron donor; Euglena gracilis [Shigeoka 1980a]
- no activity with: cytochrome c, reduced glutathione, NADH, NADPH, 6-palmityl-ascorbate, ascorbate-2-sulfate, guaiacol, 3,3'-diaminobenzidine, pyrocatechol or D-iso-ascorbate; Raphanus sativus [Ohya 1997]
- no activity with: glutathione, cytochrome c, NADH and NADPH; Chlorella vulgaris [Takeda 1998]
- reaction includes formation of a compound I-like product, characteristic of the generation of a tryptophanyl radical-cation at residue W233. In addition, formation of a C222-derived radical is observed. electron transfer between Trp233 and Cys222 is possible and likely to participate in the catalytic cycle; Trypanosoma cruzi [Hugo 2017]
- the activity with glutathione is less than 1.1% of that with L-ascorbic acid, no activity with: cytochrome c, NADH, NADPH, palmitic acid and triose reductone; Euglena gracilis [Shigeoka 1980b]
- the cytosolic enzyme exhibits no activity with: glutathione, cytochrome c and NAD(P)H; Brassica rapa [Ishikawa 1996]
- the enzyme transforms approximately 97% methyl phenyl sulfide to its sulfoxide. The product is a racemic mixture; Musa x paradisiaca [Yadav 2019]
- there are two main sites for substrate oxidation. The first, close to the gamma-heme edge, is used by ascorbate peroxidase and is presumed to be the main physiological binding site. The second site is close to the delta-heme edge. Role of Ala134 in controlling peroxidase reactivity at the delta-heme edge, overview. Assaying with L-ascorbate, guaiacol and 2,2'-azinobis-3-ethylbenzothiazoline-6-sulphonic acid; Pisum sativum [Turner 2018]
- 2 L-ascorbate + H2O2 + 2 H+ -> 2 monodehydroascorbate + 2 H2O; Citrus limon, Panicum virgatum, Trypanosoma cruzi [Dai 2012, Kovacs 2013, Hugo 2017]
- 2 L-ascorbate + H2O2 + 2 H+ -> L-ascorbate + L-dehydroascorbate + 2 H2O; Panax ginseng, Populus tomentosa, Dicranum scoparium, Arabidopsis thaliana [Sukweenadhi 2017, Cao 2017, Onele 2021, Kameoka 2021]
- 2 L-ascorbate + H2O2 + 2 H+ -> L-ascorbate + L-dehydroascorbate + 2 H2O (the reaction is initiated by the addition of H2O2 and oxidation of ascorbate is monitored by measuring the decrease in absorbance at 290 nm); Musa x paradisiaca [Yadav 2019]
- 2,2'-azino-bis(3-ethylbenzothiazoline-6-sulfonic acid) + H2O2 + H+ -> ? + H2O; Panicum virgatum [Kovacs 2013]
- 2,2'-azino-di-(3-ethyl-benzothiazoline-(6)-sulfonic acid) + H2O2 -> ? + H2O (3% relative activity to L-ascorbate); Glycine max [Dalton 1996]
- 2,2'-azino-di-[3-ethylbenzothiazoline-(6)-sulfonic acid] + H2O2 -> ?; Vicia faba, Vicia sativa, Pisum sativum, Glycine max, Arachis hypogaea, Medicago sativa, Lupinus albus, Vigna unguiculata, Trifolium subterraneum, Alnus rubra [Dalton 1987]
- 2,2'-azinobis-(3-ethylbenzothiazoline-6-sulfonic acid) + H2O2 -> ? (cytosolic ascorbate peroxidase shows 3% activity compared to L-ascorbate, in the presence of 0.1 mM H2O2 and 3.6% activity compared to L-ascorbate in the presence of 0.5 mM H2O2); Pallavicinia lyellii [Sajitha Rajan 2010]
- cysteine + H2O2 -> ? + H2O (enzyme partially purified from whole body homogenate, 40% of the activity with L-ascorbate); Helicoverpa zea [Mathews 1997]
- Cytochrome c + H2O -> ?; Leishmania major [Yadav 2008]
- cytochrome c + H2O2 -> ? (able to use both ascorbate and cytochrome c as reducing electron donors); Leishmania major [Dolai 2009]
- cytochrome c + H2O2 -> ? + H2O; Trypanosoma cruzi [Hugo 2017]
- cytochrome c + H2O2 -> ? + H2O (enzyme partially purified from whole body homogenate, 44% of the activity with L-ascorbate); Helicoverpa zea [Mathews 1997]
- cytochrome c + H2O2 -> ? + H2O (no activity); Euglena gracilis, Brassica rapa, Raphanus sativus, Chlorella vulgaris, Chlamydomonas sp. [Shigeoka 1980a, Shigeoka 1980b, Ishikawa 1996, Ohya 1997, Takeda 1998, Takeda 2000]
- D-araboascorbic acid + H2O2 -> dehydroascorbate + H2O (56% activity relative to L-ascorbate); Euglena gracilis [Shigeoka 1980b]
- D-iso-ascorbate + H2O2 -> dehydroascorbate + H2O (native enzyme: the activity with D-isoascorbate corresponds to 131% of that found with ascorbate, recombinant enzyme: the activity with D-isoascorbate corresponds to 129% of that found with ascorbate); Chlamydomonas sp. [Takeda 2000]
- D-isoascorbate + H2O2 -> ? (60.3% activity compared to L-ascorbate); Euglena gracilis [Ishikawa 2010]
- dihydrorhodamine 123 + H2O2 -> ? (assay, peroxidase substrate); Leishmania major, Leishmania major 5ASKH [Dolai 2008]
- ethyl phenyl sulfide + H2O2 -> ? + H2O; Pisum sativum [Lloyd Raven 2001]
- ferrocyanide + H2O2 -> ferricyanide + H2O (the Cys32Ser mutation has little effect on the kinetics of ferrocyanide turnover, but the DTNB modification decreases activity by approximately 90% at 300 mM ferrocyanide); Pisum sativum [Mandelman 1998]
- glutathione + H2O2 -> ? + H2O (30% of the activity with ascorbate, APX 1, 13% of the activity with ascorbate, APX 2); Oryza sativa [Sharma 2004]
- glutathione + H2O2 -> ? + H2O (enzyme partially purified from whole body homogenate: 22% of the activity with L-ascorbate, enzyme partially purified from regurgitant: 0% relative activity to L-ascorbate, when assayed at the same concentration); Helicoverpa zea [Mathews 1997]
- glutathione + H2O2 -> ? + H2O (no activity); Glycine max, Euglena gracilis, Brassica rapa, Chlorella vulgaris, Chlamydomonas sp. [Dalton 1987, Shigeoka 1980a, Ishikawa 1996, Takeda 1998, Takeda 2000]
- GSSG + H2O2 -> ? (about 20% of the activity with L-ascorbate); Gossypium hirsutum [Li 2007]
- guaiacol + H2O2 -> ?; Pisum sativum, Leishmania major [Dalton 1987, Yadav 2008, Turner 2018]
- guaiacol + H2O2 -> ? (30.5% activity relative to L-ascorbate); Glycine max [Dalton 1996]
- guaiacol + H2O2 -> ? (8% activity relative to L-ascorbate); Euglena gracilis [Shigeoka 1980b]
- guaiacol + H2O2 -> ? (about 30% of the activity with L-ascorbate); Gossypium hirsutum [Li 2007]
- guaiacol + H2O2 -> ? (cytosolic ascorbate peroxidase shows 12% activity compared to L-ascorbate, in the presence of 0.1 mM H2O2 and 24.7% activity compared to L-ascorbate in the presence of 0.5 mM H2O2); Pallavicinia lyellii [Sajitha Rajan 2010]
- guaiacol + H2O2 -> ? (form C enzyme, only onesixteenth the rate observed with L-ascorbate); Pisum sativum [Gerbling 1984]
- guaiacol + H2O2 -> ? (low activity compared to L-ascorbate); Spinacia oleracea [Nakano 1987]
- guaiacol + H2O2 -> ? (native enzyme: the activity corresponds to 7.2% of that found with L-ascorbate, recombinant enzyme: the activity corresponds to 8% of that found with L-ascorbate); Chlamydomonas sp. [Takeda 2000]
- guaiacol + H2O2 -> ? (no activity); Helicoverpa zea, Raphanus sativus, Chlorella vulgaris [Mathews 1997, Ohya 1997, Takeda 1998]
- guaiacol + H2O2 -> ? (no reaction); Brassica rapa [Ishikawa 1996]
- guaiacol + H2O2 -> ? (poor electron donor); Zea mays [Koshiba 1993]
- guaiacol + H2O2 -> ? (recombinant enzyme 1: 6% activity relative to L-ascorbate, recombinant enzyme 2: 11% relative activity to L-ascorbate); Glycine max [Caldwell 1998]
- guaiacol + H2O2 -> ? (the DTNB-modified enzyme exhibits full activity); Pisum sativum [Mandelman 1998]
- guaiacol + H2O2 -> ? (the activity is lower than with L-ascorbate); Solanum tuberosum [De Leonardis 2000]
- guaiacol + H2O2 -> ? (the reaction rate is approximately equal to the rate with L-ascorbate); Glycine max [Dalton 1987]
- guaiacol + H2O2 -> ? + H2O; Pisum sativum [Lad 2002]
- guaiacol + H2O2 -> ? + H2O (20% of the activity with ascorbate); Ricinus communis [Karyotou 2005]
- guaiacol + H2O2 -> ? + H2O (45% of the activity with ascorbate, APX 1, 15% of the activity with ascorbate, APX 2); Oryza sativa [Sharma 2004]
- iodide + H2O2 -> ? (2.3% activity relative to L-ascorbate); Euglena gracilis [Shigeoka 1980b]
- isopropyl phenyl sulfide + H2O2 -> ? + H2O; Pisum sativum [Lloyd Raven 2001]
- L-ascorbate + cumene hydroperoxide -> ? (8.0% activity compared to H2O2); Euglena gracilis [Ishikawa 2010]
- L-ascorbate + H2O2 -> ? + H2O; Pisum sativum [Lad 2002]
- L-ascorbate + H2O2 -> dehydroascorbate + H2O; Vicia faba, Vicia sativa, Pisum sativum, Glycine max, Arachis hypogaea, Medicago sativa, Lupinus albus, Vigna unguiculata, Trifolium subterraneum, Alnus rubra, Euglena gracilis, Spinacia oleracea, Zea mays, Nicotiana tabacum, Camellia sinensis, Chlorella vulgaris, Galdieria partita, Trypanosoma cruzi, Crocus sativus, Ricinus communis, Oryza sativa, Leishmania major, Populus tomentosa, Gossypium hirsutum, Saccharum officinarum, Populus simonii x Populus pyramidalis, Dunaliella salina, Dunaliella salina IR-1 and Gh-U, Hordeum vulgare [Dalton 1987, Gerbling 1984, Shigeoka 1980a, Kelly 1979, Nakano 1987, Koshiba 1993, Patterson 1994, Durner 1995, Dalton 1996, Caldwell 1998, Kvaratskhelia 1997, Takeda 1998, Jones 1998, Sano 2001, Lloyd Raven 2001, Wilkinson 2002, Kitajima 2002, Ghamsari 2004, Karyotou 2005, Metcalfe 2004, Vacca 2004, Sharma 2004, Kitajima 2008a, Pipirou 2007, Yadav 2008]
- L-ascorbate + H2O2 -> dehydroascorbate + H2O; further papers [Kitajima 2007, Kitajima 2008b, Lu 2007a, Li 2007, Chagas 2008, Shi 2008, Lu 2007b, Badyal 2008, Hu 2009, Haghjou 2009, Bonsager 2010]
- L-ascorbate + H2O2 -> dehydroascorbate + H2O (100% activity); Euglena gracilis [Ishikawa 2010]
- L-ascorbate + H2O2 -> dehydroascorbate + H2O (L-ascorbate is the most effective natural electron donor); Brassica rapa, Helicoverpa zea [Ishikawa 1996, Mathews 1997]
- L-ascorbate + H2O2 -> dehydroascorbate + H2O (an equimolar mixture of native enzyme and H2O2 forms some transient compound I which, within 60 s is converted to compound II, addition of 5 mM ascorbate rapidly reduces compound II back to the native enzyme); Pisum sativum [Marquez 1996]
- L-ascorbate + H2O2 -> dehydroascorbate + H2O (cytosolic ascorbate peroxidase shows 100% activity in the presence of 0.1 mM and 0.5 mM H2O2); Pallavicinia lyellii [Sajitha Rajan 2010]
- L-ascorbate + H2O2 -> dehydroascorbate + H2O (highly specific for); Solanum tuberosum [De Leonardis 2000]
- L-ascorbate + H2O2 -> dehydroascorbate + H2O (highly specific for L-ascorbate); Raphanus sativus [Ohya 1997]
- L-ascorbate + H2O2 -> dehydroascorbate + H2O (native and recombinant enzyme, no activation is observed, when the enzyme is incubated with H2O2 under anaerobic conditions, thus one of the reasons for the stability mechanism in the enzyme may be the insusceptibility of compound I to H2O2); Chlamydomonas sp. [Takeda 2000]
- L-ascorbate + H2O2 -> dehydroascorbate + H2O (tert-butyl hydroperoxide and cumene hydroperoxide also serve as electron acceptor); Euglena gracilis, Helicoverpa zea [Shigeoka 1980b, Mathews 1997]

References:
[Dalton 1987] Dalton, D.A.; Hanus, F.J.; Russell, S.A.; Evans, H.J. Purification, properties, and distribution of ascorbate peroxidase in legume root nodules (1987), Plant Physiol., 83, 789-794.
[Gerbling 1984] Gerbling, K.P.; Kelly, G.J.; Fischer, K.H.; Latzko, E. Partial purification an properties of soluble ascorbate peroxidases from pea leaves (1984), J. Plant Physiol., 115, 59-67.
[Shigeoka 1980a] Shigeoka, S.; Nakano, Y.; Kitaoka, S. Metabolism of hydrogen peroxide in Euglena gracilis Z by L-ascorbic acid peroxidase (1980), Biochem. J., 186, 377-380.
[Shigeoka 1980b] Shigeoka, S.; Nahana, Y.; Kitaoka, S. Purification and some properties of L-ascorbic-acid-specific peroxidase in Euglena gracilis Z (1980), Arch. Biochem. Biophys., 201, 121-127.
[Kelly 1979] Kelly, G.J.; Latzko, E. Soluble ascorbate peroxidase (1979), Naturwissenschaften, 66, 67-68.
[Nakano 1987] Nakano, Y.; Asada, K. Purification of ascorbate peroxidase in spinach chloroplasts; its inactivation in ascorbate-depleted medium and reactivation by monodehydroascorbate radical (1987), Plant Cell Physiol., 28, 131-140.
[Koshiba 1993] Koshiba, T. Cytosolic ascorbate peroxidase in seedlings and leaves of maize (Zea mays) (1993), Plant Cell Physiol., 34, 713-721.
[Patterson 1994] Patterson, W.R.; Poulos, T.L. Characterization and Crystallization of Recombinant Pea Cytosolic Ascorbate Peroxidase (1994), J. Biol. Chem., 269, 17020-17024.
[Durner 1995] Durner, J.; Klessig, D.F. Inhibition of ascorbate peroxidase by salicylic acid and 2,6-dichloroisonicotinic acid, two inducers of plant defense responses (1995), Proc. Natl. Acad. Sci. USA, 92, 11312-11316.
[Dalton 1996] Dalton, D.A.; Diaz del Castillo, L.; Kahn, M.L.; Joyner, S.L.; Chatfield, J.M. Heterologous expression and characterization of soybean cytosolic ascorbate peroxidase (1996), Arch. Biochem. Biophys., 328, 1-8.
[Ishikawa 1996] Ishikawa, T.; Takeda, T.; Shigeoka, S. Purification and characterization of cytosolic ascorbate peroxidase from komatsuna (Brassica rapa) (1996), Plant Sci., 120, 11-18.
[Marquez 1996] Marquez, L.A.; Quitoriano, M.; Zilinskas, B.A.; Dunford, H.B. Kinetic and spectral properties of pea cytosolic ascorbate peroxidase (1996), FEBS Lett., 389, 153-156.
[Mathews 1997] Mathews, M.C.; Summers, C.B.; Felton, G.W. Ascorbate peroxidase: a novel antioxidant enzyme in insects (1997), Arch. Insect Biochem. Physiol., 34, 57-68.
[Ohya 1997] Ohya, T.; Morimura, Y.; Saji, H.; Mihara, T.; Ikawa, T. Purification and characterization of ascorbate peroxidase in roots of Japanese radish (1997), Plant Sci., 125, 137-145.
[Caldwell 1998] Caldwell, C.R.; Turano, F.J.; McMahon, M.B. Identification of two cytosolic ascorbate peroxidase cDNAs from soybean leaves and characterization of their products by functional expression in E. coli (1998), Planta, 204, 120-126.
[Kvaratskhelia 1997] Kvaratskhelia, M.; George, S.J.; Thorneley, R.N. Salicylic acid is a reducing substrate and not an effective inhibitor of ascorbate peroxidase (1997), J. Biol. Chem., 272, 20998-21001.
[Takeda 1998] Takeda, T.; Yoshimura, K.; Ishikawa, T.; Shigeoka, S. Purification and characterization of ascorbate peroxidase in Chlorella vulgaris (1998), Biochimie, 80, 295-301.
[Jones 1998] Jones, D.K.; Dalton, D.A.; Rosell, F.I.; Raven, E.L. Class I heme peroxidases: characterization of soybean ascorbate peroxidase (1998), Arch. Biochem. Biophys., 360, 173-178.
[Mandelman 1998] Mandelman, D.; Jamal, J.; Poulos, T.L. Identification of two electron-transfer sites in ascorbate peroxidase using chemical modification, enzyme kinetics, and crystallography (1998), Biochemistry, 37, 17610-17617.
[Takeda 2000] Takeda, T.; Yoshimura, K.; Yoshii, M.; Kanahoshi, H.; Miyasaka, H.; Shigeoka, S. Molecular characterization and physiological role of ascorbate peroxidase from halotolerant Chlamydomonas sp. W80 strain (2000), Arch. Biochem. Biophys., 376, 82-90.
[De Leonardis 2000] De Leonardis, S.; Dipierro, N.; Dipierro, S. Purification and characterization of an ascorbate peroxidase from potato tuber mitochondria (2000), Plant Physiol. Biochem., 38, 773-779.
[Sano 2001] Sano, S.; Ueda, M.; Kitajima, S.; Takeda, T.; Shigeoka, S.; Kurano, N.; Miyachi, S.; Miyake, C.; Yokota, A. Characterization of ascorbate peroxidases from unicellular red alga Galdieria partita (2001), Plant Cell Physiol., 42, 433-440.
[Lloyd Raven 2001] Lloyd Raven, E.; Celik, A.; Cullis, P.M.; Sangar, R.; Sutcliffe, M.J. Engineering the active site of ascorbate peroxidase (2001), Biochem. Soc. Trans., 29, 105-111.
[Wilkinson 2002] Wilkinson, S.R.; Obado, S.O.; Mauricio, I.L.; Kelly, J.M. Trypanosoma cruzi expresses a plant-like ascorbate-dependent hemoperoxidase localized to the endoplasmic reticulum (2002), Proc. Natl. Acad. Sci. USA, 99, 13453-13458.
[Kitajima 2002] Kitajima, S.; Ueda, M.; Sano, S.; Miyake, C.; Kohchi, T.; Tomizawa, K.; Shigeoka, S.; Yokota, A. Stable form of ascorbate peroxidase from the red alga Galdieria partita similar to both chloroplastic and cytosolic isoforms of higher plants (2002), Biosci. Biotechnol. Biochem., 66, 2367-2375.
[Ghamsari 2004] Ghamsari, L.; Keyhani, E. The distinctive features of ascorbate peroxidase in dormant Crocus sativus L. corm (2004), Acta Hortic., 650, 119-125.
[Karyotou 2005] Karyotou, K.; Donaldson, R.P. Ascorbate peroxidase, a scavenger of hydrogen peroxide in glyoxysomal membranes (2005), Arch. Biochem. Biophys., 434, 248-257.
[Lad 2002] Lad, L.; Mewies, M.; Basran, J.; Scrutton, N.S.; Raven, E.L. Role of histidine 42 in ascorbate peroxidase. Kinetic analysis of the H42A and H42E variants (2002), Eur. J. Biochem., 269, 3182-3192.
[Metcalfe 2004] Metcalfe, C.L.; Ott, M.; Patel, N.; Singh, K.; Mistry, S.C.; Goff, H.M.; Raven, E.L. Autocatalytic formation of green heme: evidence for H2O2-dependent formation of a covalent methionine-heme linkage in ascorbate peroxidase (2004), J. Am. Chem. Soc., 126, 16242-16248.
[Wada 2003] Wada, K.; Tada, T.; Nakamura, Y.; Ishikawa, T.; Yabuta, Y.; Yoshimura, K.; Shigeoka, S.; Nishimura, K. Crystal structure of chloroplastic ascorbate peroxidase from tobacco plants and structural insights into its instability (2003), J. Biochem., 134, 239-244.
[Sharp 2003] Sharp, K.H.; Mewies, M.; Moody, P.C.; Raven, E.L. Crystal structure of the ascorbate peroxidase-ascorbate complex (2003), Nat. Struct. Biol., 10, 303-307.
[Danna 2003] Danna, C.H.; Bartoli, C.G.; Sacco, F.; Ingala, L.R.; Santa-Maria, G.E.; Guiamet, J.J.; Ugalde, R.A. Thylakoid-bound ascorbate peroxidase mutant exhibits impaired electron transport and photosynthetic activity (2003), Plant Physiol., 132, 2116-2125.
[Vacca 2004] Vacca, R.A.; de Pinto, M.C.; Valenti, D.; Passarella, S.; Marra, E.; De Gara, L. Production of reactive oxygen species, alteration of cytosolic ascorbate peroxidase, and impairment of mitochondrial metabolism are early events in heat shock-induced programmed cell death in tobacco Bright-Yellow 2 cells (2004), Plant Physiol., 134, 1100-1112.
[Sharma 2004] Sharma, P.; Dubey, R.S. Ascorbate peroxidase from rice seedlings: properties of enzyme isoforms, effects of stresses and protective roles of osmolytes (2004), Plant Sci., 167, 541-550.
[Kitajima 2008a] Kitajima, S.; Kitamura, M.; Koja, N. Triple mutation of Cys26, Trp35, and Cys126 in stromal ascorbate peroxidase confers H2O2 tolerance comparable to that of the cytosolic isoform (2008), Biochem. Biophys. Res. Commun., 372, 918-923.
[Pipirou 2007] Pipirou, Z.; Bottrill, A.R.; Metcalfe, C.M.; Mistry, S.C.; Badyal, S.K.; Rawlings, B.J.; Raven, E.L. Autocatalytic formation of a covalent link between tryptophan 41 and the heme in ascorbate peroxidase (2007), Biochemistry, 46, 2174-2180.
[Yadav 2008] Yadav, R.K.; Dolai, S.; Pal, S.; Adak, S. Role of tryptophan-208 residue in cytochrome c oxidation by ascorbate peroxidase from Leishmania major-kinetic studies on Trp208Phe mutant and wild type enzyme (2008), Biochim. Biophys. Acta, 1784, 863-871.
[Ishikawa 2008] Ishikawa, T.; Shigeoka, S. Recent advances in ascorbate biosynthesis and the physiological significance of ascorbate peroxidase in photosynthesizing organisms (2008), Biosci. Biotechnol. Biochem., 72, 1143-1154.
[Kitajima 2007] Kitajima, S.; Shimaoka, T.; Kurioka, M.; Yokota, A. Irreversible cross-linking of heme to the distal tryptophan of stromal ascorbate peroxidase in response to rapid inactivation by H2O2 (2007), FEBS J., 274, 3013-3020.
[Kitajima 2008b] Kitajima, S.; Kurioka, M.; Yoshimoto, T.; Shindo, M.; Kanaori, K.; Tajima, K.; Oda, K. A cysteine residue near the propionate side chain of heme is the radical site in ascorbate peroxidase (2008), FEBS J., 275, 470-480.
[Lu 2007a] Lu, H.; Han, R.L.; Jiang, X.N. Heterologous expression and characterization of a proxidomal ascorbate peroxidase from Populus tomentosa (2007), Mol. Biol. Rep., 36, 21-27.
[Li 2007] Li, H.B.; Qin, Y.M.; Pang, Y.; Song, W.Q.; Mei, W.Q.; Zhu, Y.X. A cotton ascorbate peroxidase is involved in hydrogen peroxide homeostasis during fibre cell development (2007), New Phytol., 175, 462-471.
[Chagas 2008] Chagas, R.M.; Silveira, J.A.; Ribeiro, R.V.; Vitorello, V.A.; Carrer, H. Photochemical damage and comparative performance of superoxide dismutase and ascorbate peroxidase in sugarcane leaves exposed to paraquat-induced oxidative stress (2008), Pestic. Biochem. Physiol., 90, 181-188.
[Shi 2008] Shi, F.; Yamamoto, R.; Shimamura, S.; Hiraga, S.; Nakayama, N.; Nakamura, T.; Yukawa, K.; Hachinohe, M.; Matsumoto, H.; Komatsu, S. Cytosolic ascorbate peroxidase 2 (cAPX 2) is involved in the soybean response to flooding (2008), Phytochemistry, 69, 1295-1303.
[Lu 2007b] Lu, Z.; Liu, D.; Liu, S. Two rice cytosolic ascorbate peroxidases differentially improve salt tolerance in transgenic Arabidopsis (2007), Plant Cell Rep., 26, 1909-1917.
[Burritt 2008] Burritt, D.J. The polycyclic aromatic hydrocarbon phenanthrene causes oxidative stress and alters polyamine metabolism in the aquatic liverwort Riccia fluitans L (2008), Plant Cell Environ., 31, 1416-1431.
[Meharenna 2008] Meharenna, Y.T.; Oertel, P.; Bhaskar, B.; Poulos, T.L. Engineering ascorbate peroxidase activity into cytochrome c peroxidase (2008), Biochemistry, 47, 10324-10332.
[Badyal 2008] Badyal, S.K.; Metcalfe, C.L.; Basran, J.; Efimov, I.; Moody, P.C.; Raven, E.L. Iron oxidation state modulates active site structure in a heme peroxidase (2008), Biochemistry, 47, 4403-4409.
[Zhou 2009] Zhou, B.; Guo, Z. Calcium is involved in the abscisic acid-induced ascorbate peroxidase, superoxide dismutase and chilling resistance in Stylosanthes guianensis (2009), Biol. Plant., 53, 63-68.
[Xu 2008] Xu, W.; Shi, W.; Liu, F.; Ueda, A.; Takabe, T. Enhanced zinc and cadmium tolerance and accumulation in transgenic Arabidopsis plants constitutively overexpressing a barley gene (HvAPX1) that encodes a peroxisomal ascorbate peroxidase (2008), Botany, 86, 567-575.
[Dolai 2009] Dolai, S.; Yadav, R.K.; Pal, S.; Adak, S. Overexpression of mitochondrial Leishmania major ascorbate peroxidase shows enhanced tolerance to oxidative stress-induced programmed cell death and protein damage (2009), Eukaryot. Cell, 8, 1721-1731.
[Dolai 2008] Dolai, S.; Yadav, R.K.; Pal, S.; Adak, S. Leishmania major ascorbate peroxidase overexpression protects cells against reactive oxygen species-mediated cardiolipin oxidation (2008), Free Radic. Biol. Med., 45, 1520-1529.
[Koussevitzky 2008] Koussevitzky, S.; Suzuki, N.; Huntington, S.; Armijo, L.; Sha, W.; Cortes, D.; Shulaev, V.; Mittler, R. Ascorbate peroxidase 1 plays a key role in the response of Arabidopsis thaliana to stress combination (2008), J. Biol. Chem., 283, 34197-34203.
[Reddy 2009] Reddy, R.A.; Kumar, B.; Reddy, P.S.; Mishra, R.N.; Mahanty, S.; Kaul, T.; Nair, S.; Sopory, S.K.; Reddy, M.K. Molecular cloning and characterization of genes encoding Pennisetum glaucum ascorbate peroxidase and heat-shock factor: interlinking oxidative and heat-stress responses (2009), J. Plant Physiol., 166, 1646-1659.
[Najami 2008] Najami, N.; Janda, T.; Barriah, W.; Kayam, G.; Tal, M.; Guy, M.; Volokita, M. Ascorbate peroxidase gene family in tomato: Its identification and characterization (2008), Mol. Genet. Genomics, 279, 171-182.
[Kitajima 2008c] Kitajima, S. Hydrogen peroxide-mediated inactivation of two chloroplastic peroxidases, ascorbate peroxidase and 2-cys peroxiredoxin (2008), Photochem. Photobiol., 84, 1404-1409.
[Li 2009] Li, Y.; Hai, R.; Du, X.; Jiang, X.; Lu, H. Over-expression of a Populus peroxisomal ascorbate peroxidase (PpAPX) gene in tobacco plants enhances stress tolerance (2009), Plant Breed., 128, 404-410.
[Hirooka 2009] Hirooka, S.; Misumi, O.; Yoshida, M.; Mori, T.; Nishida, K.; Yagisawa, F.; Yoshida, Y.; Fujiwara, T.; Kuroiwa, H.; Kuroiwa, T. Expression of the Cyanidioschyzon merolae stromal ascorbate peroxidase in Arabidopsis thaliana enhances thermotolerance (2009), Plant Cell Rep., 28, 1881-1893.
[Qin 2008] Qin, Y.M.; Hu, C.Y.; Zhu, Y.X. The ascorbate peroxidase regulated by H(2)O(2) and ethylene is involved in cotton fiber cell elongation by modulating ROS homeostasis (2008), Plant Signal. Behav., 3, 194-196.
[Hong 2008] Hong, C.Y.; Kao, C.H. NaCl-induced expression of ascorbate peroxidase 8 in roots of rice (Oryza sativa L.) seedlings is not associated with osmotic component (2008), Plant Signal. Behav., 3, 199-201.
[Hu 2009] Hu, Z.; Shen, Y.; Shen, F.; Su, X. Effects of feeding Clostera anachoreta on hydrogen peroxide accumulation and activities of peroxidase, catalase, and ascorbate peroxidase in Populus simonii × P. pyramidalis Opera 8277 leaves (2009), Acta Physiol. Plant., 2009, 1-8.
[Liu 2010] Liu, Z.; Yue, Y.; Xiang, J.; Wang, J.; Wu, J.; Li, X.; Yang, Y. Isolation of an ascorbate peroxidase in Brassica napus and analysis of its specific interaction with ATP6 (2010), Afr. J. Biotechnol., 9, 2050-2055.
[Ishikawa 2010] Ishikawa, T.; Tajima, N.; Nishikawa, H.; Gao, Y.; Rapolu, M.; Shibata, H.; Sawa, Y.; Shigeoka, S. Euglena gracilis ascorbate peroxidase forms an intramolecular dimeric structure: its unique molecular characterization (2010), Biochem. J., 426, 125-134.
[Haghjou 2009] Haghjou, M.M.; Shariati, M.; Smirnoff, N. The effect of acute high light and low temperature stresses on the ascorbate-glutathione cycle and superoxide dismutase activity in two Dunaliella salina strains (2009), Physiol. Plant., 135, 272-280.
[Bonsager 2010] Bonsager, B.C.; Shahpiri, A.; Finnie, C.; Svensson, B. Proteomic and activity profiles of ascorbate-glutathione cycle enzymes in germinating barley embryo (2010), Phytochemistry, 71, 1650-1656.
[Sajitha Rajan 2010] Sajitha Rajan, S.; Murugan, K. Purification and kinetic characterization of the liverwort Pallavicinia lyelli (Hook.) S. Gray. cytosolic ascorbate peroxidase (2010), Plant Physiol. Biochem., 48, 758-763.
[Dai 2012] Dai, Y.; Huang, C.; Wen, L.; Sheu, D.; Lin, C. Lemon ascorbate peroxidase: cDNA cloning and biochemical characterization (2012), Bot. Stud., 53, 9-17.
[Kovacs 2013] Kovacs, F.A.; Sarath, G.; Woodworth, K.; Twigg, P.; Tobias, C.M. Abolishing activity against ascorbate in a cytosolic ascorbate peroxidase from switchgrass (2013), Phytochemistry, 94, 45-52.
[Sukweenadhi 2017] Sukweenadhi, J.; Kim, Y.; Rahimi, S.; Silva, J.; Myagmarjav, D.; Kwon, W.; Yang, D. Overexpression of a cytosolic ascorbate peroxidase from Panax ginseng enhanced salt tolerance in Arabidopsis thaliana (2017), Plant Cell Tissue Organ Cult., 129, 337-350 .
[Takemura 2015] Takemura, Y.; Kuroki, K.; Jiang, M.; Matsumoto, K.; Tamura, F. Identification of the expressed protein and the impact of change in ascorbate peroxidase activity related to endodormancy breaking in Pyrus pyrifolia (2015), Plant Physiol. Biochem., 86, 121-129 .
[Hugo 2017] Hugo, M.; Martinez, A.; Trujillo, M.; Estrada, D.; Mastrogiovanni, M.; Linares, E.; Augusto, O.; Issoglio, F.; Zeida, A.; Estrin, D.A.; Heijnen, H.F.; Piacenza, L.; Radi, R. Kinetics, subcellular localization, and contribution to parasite virulence of a Trypanosoma cruzi hybrid type A heme peroxidase (TcAPx-CcP) (2017), Proc. Natl. Acad. Sci. USA, 114, E1326-E1335 .
[Cao 2017] Cao, S.; Du, X.; Li, L.; Liu, Y.; Zhang, L.; Pan, X.; Li, Y.; Li, H.; Lu, H. Overexpression of Populus tomentosa cytosolic ascorbate peroxidase enhances abiotic stress tolerance in tobacco plants (2017), Russ. J. Plant Physiol., 64, 224-234 .
[Xiao 2021] Xiao, L.; Jiang, G.; Yan, H.; Lai, H.; Su, X.; Jiang, Y.; Duan, X. Methionine sulfoxide reductase B regulates the activity of ascorbate peroxidase of banana fruit (2021), Antioxidants (Basel), 10, 310 .
[Hartmann 2019] Hartmann, J.; Asch, F. Extraction, storage duration, and storage temperature affect the activity of ascorbate peroxidase, glutathione reductase, and superoxide dismutase in rice tissue (2019), Biology, 8, 70 .
[Liu 2019] Liu, J.X.; Feng, K.; Duan, A.Q.; Li, H.; Yang, Q.Q.; Xu, Z.S.; Xiong, A.S. Isolation, purification and characterization of an ascorbate peroxidase from celery and overexpression of the AgAPX1 gene enhanced ascorbate content and drought tolerance in Arabidopsis (2019), BMC Plant Biol., 19, 488 .
[Onele 2021] Onele, A.; Chasov, A.; Viktorova, L.; Minibayeva, F.; Beckett, R. Characterization and expression analysis of ascorbate peroxidase from the moss Dicranum scoparium during abiotic stresses (2021), Bryologist, 124, 68-84 .
[Denli 2020] Denli, Z.; Dogru, M.; Arabaci, G. Extraction, characterization and inhibition sensitivity of ascorbate peroxidase from kiwano (Cucumis metuliferus) (2020), Fresenius Environ. Bull., 29, 1516-1521 .
[Guo 2020] Guo, K.; Li, Z.; Tian, H.; Du, X.; Liu, Z.; Huang, H.; Wang, P.; Ye, Z.; Zhang, X.; Tu, L. Cytosolic ascorbate peroxidases plays a critical role in photosynthesis by modulating reactive oxygen species level in stomatal guard cell (2020), Front. Plant Sci., 11, 0000 .
[Kaur 2021] Kaur, S.; Prakash, P.; Bak, D.H.; Hong, S.H.; Cho, C.; Chung, M.S.; Kim, J.H.; Lee, S.; Bai, H.W.; Lee, S.Y.; Chung, B.Y.; Lee, S.S. Regulation of dual activity of ascorbate peroxidase 1 from Arabidopsis thaliana by conformational changes and posttranslational modifications (2021), Front. Plant Sci., 12, 678111 .
[Hitomi 2020] Hitomi, S.; Kokabu, S.; Matsumoto, K.; Shoji, Y.; Ujihara, I.; Ono, K. Expression of ascorbate peroxidase derived from Cyanidioschyzon merolae in mammalian cells (2020), In Vivo, 34, 2437-2441 .
[Yadav 2019] Yadav, K.S.; Yadav, P.; Sharma, S.; Khare, S.K. Role of Musa paradisiaca ascorbate peroxidase in the transformation of methyl phenyl sulfide to its sulfoxide (2019), Int. J. Biol. Macromol., 122, 962-968 .
[Li 2021] Li, C.; Liu, Y.; Liu, X.; Mai, K.K.K.; Li, J.; Guo, X.; Zhang, C.; Li, H.; Kang, B.H.; Hwang, I.; Lu, H. Chloroplast thylakoid ascorbate peroxidase PtotAPX plays a key role in chloroplast development by decreasing hydrogen peroxide in Populus tomentosa (2021), J. Exp. Bot., 72, 4333-4354 .
[Turner 2018] Turner, D.D.; Lad, L.; Kwon, H.; Basran, J.; Carr, K.H.; Moody, P.C.E.; Raven, E.L. The role of Ala134 in controlling substrate binding and reactivity in ascorbate peroxidase (2018), J. Inorg. Biochem., 180, 230-234 .
[Ma 2019] Ma, W.; Yang, Y. Cloning, expression and purification of an ascorbate peroxidase gene from Rhus chinensis (2019), J. Plant Biochem. Biotechnol., 28, 223-229 .
[Skodova-Sverakova 2020] Skodova-Sverakova, I.; Zahonova, K.; Buckova, B.; Fuessy, Z.; Yurchenko, V.; Lukes, J. Catalase and ascorbate peroxidase in Euglenozoan protists (2020), Pathogens, 9, 317 .
[Kameoka 2021] Kameoka, T.; Okayasu, T.; Kikuraku, K.; Ogawa, T.; Sawa, Y.; Yamamoto, H.; Ishikawa, T.; Maruta, T. Cooperation of chloroplast ascorbate peroxidases and proton gradient regulation 5 is critical for protecting Arabidopsis plants from photo-oxidative stress (2021), Plant J., 107, 876-892 .
[Chen 2021] Chen, C.; Galon, Y.; Rahmati Ishka, M.; Malihi, S.; Shimanovsky, V.; Twito, S.; Rath, A.; Vatamaniuk, O.K.; Miller, G. Ascrobate peroxidase6 delays the onset of age-dependent leaf senescence (2021), Plant Physiol., 185, 441-456 .
[Li 2020] Li, H.; Liu, J.X.; Wang, Y.; Zhuang, J. The ascorbate peroxidase 1 regulates ascorbic acid metabolism in fresh-cut leaves of tea plant during postharvest storage under light/dark conditions (2020), Plant Sci., 296, 110500 .
[Ma 2021] Ma, Y.; Ren, X.; Liang, C. Exogenous Ca2+ enhances antioxidant defense in rice to simulated acid rain by regulating ascorbate peroxidase and glutathione reductase (2021), Planta, 254, 41 .
[Wu 2019] Wu, B.; Wang, B. Comparative analysis of ascorbate peroxidases (APXs) from selected plants with a special focus on Oryza sativa employing public databases (2019), PLoS ONE, 14, e0226543 .
[Kuo 2020] Kuo, E.Y.; Cai, M.S.; Lee, T.M. Ascorbate peroxidase 4 plays a role in the tolerance of Chlamydomonas reinhardtii to photo-oxidative stress (2020), Sci. Rep., 10, 13287 .